RCK2
Saccharomyces cerevisiae, iPTMnet

Note: the organism is that of the substrates

Substrates (phosphorylation sites) (1):
- VPS13 (membrane morphogenesis protein VPS13): S1715 (PhosphoGRID); PMID 15665377, 17330950, 17563356, 18407956, 19779198, 21126336, 21177495
